Candidate Homo sapiens genes, from OCR of the figure and alias matching: AGER, MOK, CHI3L1, IL13, WNT1, WNT2, WNT2B, WNT3, WNT3A, WNT4, WNT6, WNT7A, WNT7B, WNT8A, WNT8B, WNT9A, WNT9B, WNT10A, WNT10B, WNT11, WNT16, WNT5A, WNT5B, AKT1, AKT2, AKT3, EPHB2, MAPK1, MAPK3, IL6, MAPK11, MAPK12, MAPK13, MAPK14, MAPK8, MAPK9, MAPK10, IL1A, IL1B, CTNNB1

Caption: CHI3L1 Interactions and Intracellular Signaling Pathways in Neuroinflammation and Tumor Progression. CHI3L1 interacts with various cell surface receptors, including IL-13Rα2, syndecan-1/αvβ3, and RAGE, triggering multiple intracellular signaling pathways. These interactions lead to diverse cellular outcomes, such as the regulation of apoptosis, tumor metastasis, inflammation, carcinogenesis, and tumor angiogenesis. Interaction with syndecan-1 induces angiogenesis through integrin αvβ3 and MAPK signaling. CHI3L1’s interaction with RAGE activates the Wnt/β-catenin pathway, promoting tumor progression by facilitating immune evasion and migration. Similarly, interactions with IL-13Rα2 drive carcinogenesis and tumor angiogenesis via Erk1/2, Wnt/β-catenin, and Akt signaling pathways. Additionally, CHI3L1 modulates brain inflammation and neurodegenerative disorders by influencing the IL-13 signaling pathway through IL-13Rα2, enhancing the secretion of inflammatory cytokines such as IL-1β and IL-6, and activating pathways like AKT and ERK1/2
Paper: Chitinase-3-like-1: a multifaceted player in neuroinflammation and degenerative pathologies with therapeutic implications. Pharaoh Fellow Mwale, et al. Mol Neurodegener. 2025;20(NA). PMC11742494, F3
Pathway figure: CHI3L1 Interactions and Intracellular Signaling Pathways in Neuroinflammation and Tumor Progression
